Pathway: Citric acid cycle - Krebs cycle
Organism: Homo sapiens
SIGNOR pathway: SIGNOR-CAC

The citric acid cycle (CAC), also known as the TCA cycle (tricarboxylic acid cycle) or the Krebs cycle, is the primary metabolic pathway by which all aerobic organisms generate energy and is the final common oxidative pathway for carbohydrates, fats and amino acids. The CAC cycle begins with an enzymatic aldol addition reaction of acetyl CoA to oxaloacetate, forming citrate; citrate is then isomerized by a dehydration-hydration sequence to yield isocitrate. Further enzymatic oxidation and decarboxylation gives 2-ketoglutarate that after another enzymatic decarboxylation and oxidation is transformed into succinyl-CoA. The hydrolysis of this metabolite to succinate is coupled to the phosphorylation of ADP or GDP to ATP or GTP. Enzymatic desaturation by flavin adenine dinucleotide (FAD)-dependent succinate dehydrogenase forms fumarate. A stereospecific hydration catalyzed by fumarase transforms fumarate to L-malate.The last step of NAD-coupled oxidation of L-malate to oxaloacetate is catalyzed by malate dehydrogenase and closes the cycle.

Causal relations, from stimulus to outcome:
- pyruvate (small molecule) up-regulates the quantity of acetyl-CoA (small molecule) as its precursor.
  Evidence (PMID 29059435; Homo sapiens): The mitochondrial pyruvate dehydrogenase complex (PDC) irreversibly decarboxylates pyruvate to acetyl coenzyme A, thereby linking glycolysis to the tricarboxylic acid cycle and defining a critical step in cellular bioenergetics.
- CS (Citrate synthase, mitochondrial) up-regulates the quantity of citrate(3-) (small molecule) by chemical modification.
  Evidence (PMID 3013232; Homo sapiens): Citrate synthase catalyzes an important step within the cycle, the Claisen condensation of acetyl-Coenzyme A with oxaloacetate to form citrate; and it is the only enzyme in the cycle that can catalyze the formation of a carbon-carbon bond.
- ACO1 (Cytoplasmic aconitate hydratase) up-regulates the quantity of D-threo-isocitrate(3-) (small molecule) by chemical modification.
  Evidence (PMID 24068518; Homo sapiens): Citrate is converted to cis-aconitate. This is catalyzed by aconitase. Cis-aconitate is an intermediate and is further converted to isocitrate by aconitase. Aconitase is involved in both reactions. In which first dehydration and then rehydration occur and as a result final product isocitrate is obtained.
- MDH1 (Malate dehydrogenase, cytoplasmic) up-regulates the quantity of oxaloacetate(2-) (small molecule) by chemical modification.
  Evidence (PMID 24068518; Homo sapiens): Malate is dehydrogenated to produce oxaloacetate by the enzyme Malate Dehydrogenase. In this reaction NAD is converted to NADH2. Oxaloacetate formed in this reaction reacts with acetyl-CoA to form citrate in order to start another round of the citric acid cycle
- MDH2 (Malate dehydrogenase, mitochondrial) up-regulates the quantity of oxaloacetate(2-) (small molecule) by chemical modification.
  Evidence (PMID 24068518; Homo sapiens): Malate is dehydrogenated to produce oxaloacetate by the enzyme Malate Dehydrogenase. In this reaction NAD is converted to NADH2. Oxaloacetate formed in this reaction reacts with acetyl-CoA to form citrate in order to start another round of the citric acid cycle
- ACLY (ATP-citrate synthase) up-regulates the quantity of acetyl-CoA (small molecule) by chemical modification.
  Evidence (PMID 19286649; Homo sapiens): ATP citrate lyase (ACL) is a cytosolic enzyme that catalyzes the synthesis of acetyl-CoA and oxaloacetate using citrate, CoA, and ATP as substrates and Mg(2+) as a necessary cofactor.
- ACLY up-regulates the quantity of oxaloacetate(2-) (small molecule) by chemical modification.
  Evidence (PMID 19286649; Homo sapiens): ATP citrate lyase (ACL) is a cytosolic enzyme that catalyzes the synthesis of acetyl-CoA and oxaloacetate using citrate, CoA, and ATP as substrates and Mg(2+) as a necessary cofactor.
- ACO2 (Aconitate hydratase, mitochondrial) up-regulates the quantity of D-threo-isocitrate(3-) (small molecule) by chemical modification.
  Evidence (PMID 24068518; Homo sapiens): Citrate is converted to cis-aconitate. This is catalyzed by aconitase. Cis-aconitate is an intermediate and is further converted to isocitrate by aconitase. Aconitase is involved in both reactions. In which first dehydration and then rehydration occur and as a result final product isocitrate is obtained.
- AMPK (complex: PRKAB2, PRKAG1, PRKAA2, PRKAA1, PRKAG3, PRKAG2, PRKAB1) up-regulates the activity of FH by phosphorylation at Ser75 (YGAQTVRsTMNFKIG).
  Evidence (PMID 28628081; in vitro): Glucose deficiency induces AMPK activation, which phosphorylates FH at Ser75 and promotes its binding to ATF2 and the enrichment of the FH–ATF2 complex on the promoter regions of ATF2-targeted genes.
- Succinate dehydrogenase-Mitochondrial respiratory chain complex II (complex: SDHB, tri-mu-sulfido-mu3-sulfido-triiron, SDHD, SDHC, Fe2S2 iron-sulfur cluster, tetra-mu3-sulfido-tetrairon, SDHA) up-regulates the quantity of fumarate(2-) (small molecule) by chemical modification.
  Evidence (PMID 16143825; Homo sapiens): Mitochondrial succinate dehydrogenase (SDH) consists merely of four nuclearly encoded subunits. It participates in the electron transfer in the respiratory chain and in succinate catabolism in the Krebs cycle. The SDH enzyme, also known as respiratory chain complex II, faces the mitochondrial matrix and is bound to the inner membrane. The human enzyme readily oxidizes succinate to fumarate, while the reverse reaction is hardly detectable in most human cells and tissues under standard conditions.
- IDH (complex: IDH3B, IDH3A, IDH3G) up-regulates the quantity of 2-oxoglutarate(2-) (small molecule) by chemical modification.
  Evidence (PMID 28139779; Homo sapiens): Human NAD-dependent isocitrate dehydrogenase existing as the α2βγ heterotetramer, catalyzes the decarboxylation of isocitrate into α-ketoglutarate in the Krebs cycle, and is allosterically regulated by citrate, ADP and ATP.
- OGDC (complex: DLD, DLST, OGDH, OGDHL) up-regulates the quantity of succinyl-CoA(5-) (small molecule) by chemical modification.
  Evidence (PMID 15953811; Homo sapiens): The α-ketoglutarate–dehydrogenase complex is a complex including multiple copies of three proteins: E1k (α-ketoglutarate dehydrogenase), E2k (dihydrolipoyl succinyltransferase), and E3 (dihydrolipoamide dehydrogenase) (Fig. 2). The consecutive action of the three catalytic components of KGDHC results in oxidative decarboxylation of 2-oxoglutarate, preserving the energy in the form of succinylCoA and NADH.
- Succinyl-CoA ATP variant (complex: SUCLG1, SUCLA2) up-regulates the quantity of succinate(2-) (small molecule) by chemical modification.
  Evidence (PMID 27487822; Homo sapiens): In the citric acid cycle, succinyl-CoA synthetase (SCS) catalyzes the only step that provides substrate-level phosphorylation: succinyl-CoA + NDP + Pi = succinate + CoA + NTP, where N is adenosine or guanosine and the reaction requires magnesium ions.
- Succinyl-CoA GTP variant (complex: SUCLG1, SUCLG2) up-regulates the quantity of succinate(2-) (small molecule) by chemical modification.
  Evidence (PMID 27487822; Homo sapiens): In the citric acid cycle, succinyl-CoA synthetase (SCS) catalyzes the only step that provides substrate-level phosphorylation: succinyl-CoA + NDP + Pi = succinate + CoA + NTP, where N is adenosine or guanosine and the reaction requires magnesium ions.
- PDH (complex: PDHX, PDHA1, DLD, DLAT, PDHB, PDHA2) up-regulates the quantity of acetyl-CoA (small molecule) by chemical modification.
  Evidence (PMID 29059435; Homo sapiens): The mitochondrial pyruvate dehydrogenase complex (PDC) irreversibly decarboxylates pyruvate to acetyl coenzyme A, thereby linking glycolysis to the tricarboxylic acid cycle and defining a critical step in cellular bioenergetics.
- p38 (protein family: MAPK13, MAPK12, MAPK11, MAPK14) up-regulates the activity of FH by phosphorylation at Thr90 (GVTERMPtPVIKAFG).
  Evidence (PMID 30683654; Homo sapiens, non-small cell lung cancer cell): In this study, we found that TGFβ induces FH Thr 90 phosphorylation by p38. Upon Notch activation, nuclear NICD promotes the interaction between CSL and p38-phosphorylated FH and thus FH/CSL/p53/Smad complex formation; this facilitates FH recruitment to p53-targed p21 promoter, where FH inhibits KDM2A-mediated demethylation of H3K36me2 through local production of fumarate
- acetyl-CoA (small molecule) up-regulates the quantity of citrate(3-) (small molecule) as its precursor.
  Evidence (PMID 3013232; Homo sapiens): Citrate synthase catalyzes an important step within the cycle, the Claisen condensation of acetyl-Coenzyme A with oxaloacetate to form citrate; and it is the only enzyme in the cycle that can catalyze the formation of a carbon-carbon bond.
- acetyl-CoA (small molecule) up-regulates the activity of Fatty_Acid_Biosynthesis (phenotype) (indirect).
  Evidence (PMID 10893421; Homo sapiens): Acetyl-CoA carboxylase (ACC) catalyzes the first committed step of the fatty acid synthetic pathway. Although ACC has often been proposed to be a major rate-controlling enzyme of this pathway, no direct tests of this proposal in vivo
- D-threo-isocitrate(3-) (small molecule) up-regulates the quantity of 2-oxoglutarate(2-) (small molecule) as its precursor.
  Evidence (PMID 28139779; Homo sapiens): Human NAD-dependent isocitrate dehydrogenase existing as the α2βγ heterotetramer, catalyzes the decarboxylation of isocitrate into α-ketoglutarate in the Krebs cycle, and is allosterically regulated by citrate, ADP and ATP.
- oxaloacetate(2-) (small molecule) up-regulates the quantity of citrate(3-) (small molecule) as its precursor.
  Evidence (PMID 3013232; Homo sapiens): Citrate synthase catalyzes an important step within the cycle, the Claisen condensation of acetyl-Coenzyme A with oxaloacetate to form citrate; and it is the only enzyme in the cycle that can catalyze the formation of a carbon-carbon bond.
- 2-oxoglutarate(2-) (small molecule) up-regulates the quantity of succinyl-CoA(5-) (small molecule) as its precursor.
  Evidence (PMID 15953811; Homo sapiens): The α-ketoglutarate–dehydrogenase complex is a complex including multiple copies of three proteins: E1k (α-ketoglutarate dehydrogenase), E2k (dihydrolipoyl succinyltransferase), and E3 (dihydrolipoamide dehydrogenase) (Fig. 2). The consecutive action of the three catalytic components of KGDHC results in oxidative decarboxylation of 2-oxoglutarate, preserving the energy in the form of succinylCoA and NADH.
- citrate(3-) (small molecule) up-regulates the quantity of oxaloacetate(2-) (small molecule) as its precursor.
  Evidence (PMID 19286649; Homo sapiens): ATP citrate lyase (ACL) is a cytosolic enzyme that catalyzes the synthesis of acetyl-CoA and oxaloacetate using citrate, CoA, and ATP as substrates and Mg(2+) as a necessary cofactor.
- citrate(3-) (small molecule) up-regulates the quantity of D-threo-isocitrate(3-) (small molecule) as its precursor.
  Evidence (PMID 24068518; Homo sapiens): Citrate is converted to cis-aconitate. This is catalyzed by aconitase. Cis-aconitate is an intermediate and is further converted to isocitrate by aconitase. Aconitase is involved in both reactions. In which first dehydration and then rehydration occur and as a result final product isocitrate is obtained.
- fumarate(2-) (small molecule) up-regulates the quantity of (S)-malate(2-) (small molecule) as its precursor.
  Evidence (PMID 30761759; Homo sapiens): Fumarate hydratases (FHs, fumarases) catalyze the reversible conversion of fumarate into l-malate. FHs are distributed over all organisms and play important roles in energy production, DNA repair and as tumor suppressors.
- succinate(2-) (small molecule) up-regulates the quantity of fumarate(2-) (small molecule) as its precursor.
  Evidence (PMID 16143825; Homo sapiens): Mitochondrial succinate dehydrogenase (SDH) consists merely of four nuclearly encoded subunits. It participates in the electron transfer in the respiratory chain and in succinate catabolism in the Krebs cycle. The SDH enzyme, also known as respiratory chain complex II, faces the mitochondrial matrix and is bound to the inner membrane. The human enzyme readily oxidizes succinate to fumarate, while the reverse reaction is hardly detectable in most human cells and tissues under standard conditions.
- succinyl-CoA(5-) (small molecule) up-regulates the quantity of succinate(2-) (small molecule) as its precursor.
  Evidence (PMID 27487822; Homo sapiens): In the citric acid cycle, succinyl-CoA synthetase (SCS) catalyzes the only step that provides substrate-level phosphorylation: succinyl-CoA + NDP + Pi = succinate + CoA + NTP, where N is adenosine or guanosine and the reaction requires magnesium ions.
- FH (Fumarate hydratase, mitochondrial) up-regulates the quantity of (S)-malate(2-) (small molecule) by chemical modification.
  Evidence (PMID 30761759; Homo sapiens): Fumarate hydratases (FHs, fumarases) catalyze the reversible conversion of fumarate into l-malate. FHs are distributed over all organisms and play important roles in energy production, DNA repair and as tumor suppressors.
- (S)-malate(2-) (small molecule) up-regulates the quantity of oxaloacetate(2-) (small molecule) as its precursor.
  Evidence (PMID 24068518; Homo sapiens): Malate is dehydrogenated to produce oxaloacetate by the enzyme Malate Dehydrogenase. In this reaction NAD is converted to NADH2. Oxaloacetate formed in this reaction reacts with acetyl-CoA to form citrate in order to start another round of the citric acid cycle

Genes: ACLY, ACO1, ACO2, CS, DLAT, DLD, DLST, FH, IDH3A, IDH3B, IDH3G, MAPK11, MAPK12, MAPK13, MAPK14, MDH1, MDH2, OGDH, OGDHL, PDHA1, PDHA2, PDHB, PDHX, PRKAA1, PRKAA2, PRKAB1, PRKAB2, PRKAG1, PRKAG2, PRKAG3, SDHA, SDHB, SDHC, SDHD, SUCLA2, SUCLG1, SUCLG2